MNXR177718: tRNA dimethylallyltransferase

Reaction: diphosphate + tRNA-Containing-6Isopentenyladenosine = dimethylallyl diphosphate + tRNA-Holder
Not balanced or not checked.
Compounds:
- diphosphate (MNXM11; chebi:33019), HO7P2, charge -3, SMILES [H]OP(=O)([O-])OP(=O)([O-])[O-]
- tRNA-Containing-6Isopentenyladenosine (MNXM741489; seedM:cpd28549), C15H19N5O10P2*2, charge -2, SMILES [*]OP(=O)([O-])OC[C@H]1O[C@@H](N2C=NC3=C(NCC=C(C)C)N=CN=C32)[C@H](O)[C@@H]1OP(=O)([O-])O[*]
- dimethylallyl diphosphate (MNXM132; chebi:57623), C5H9O7P2, charge -3, SMILES CC(C)=CCOP(=O)([O-])OP(=O)([O-])[O-]
- tRNA-Holder (MNXM722275; seedM:cpd28567), C15H21O19P3*5, charge -3, SMILES [*]O[C@H]1[C@@H](O)[C@H]([*])O[C@@H]1COP(=O)([O-])O[C@H]1[C@@H](O)[C@H]([*])O[C@@H]1COP(=O)([O-])O[C@H]1[C@@H](O)[C@H]([*])O[C@@H]1COP(=O)([O-])O[*]
EC numbers: 2.5.1.75 (tRNA dimethylallyltransferase)

The same reaction in each source database:
- ModelSEED rxn26375 (tRNA dimethylallyltransferase; IPP transferase; RXN0-6274.c; delta2-isopentenyl pyrophosphate:tRNA-delta2-isopentenyl transferase (incorrect); delta2-isopentenyl pyrophosphate:transfer ribonucleic acid delta2-isopentenyltransferase (incorrect); dimethylallyl-diphosphate: tRNA dimethylallyltransferase; isopentenyl-diphosphate:tRNA isopentenyltransferase; tRNA isopentenyltransferase; tRNA prenyltransferase, MiaA, transfer ribonucleate isopentenyltransferase (incorrect)): DMAPP + tRNA-Holder = PPi + tRNA-Containing-6Isopentenyladenosine
- ModelSEED rxn28735 (tRNA dimethylallyltransferase; IPP transferase; RXN0-6274.d; delta2-isopentenyl pyrophosphate:tRNA-delta2-isopentenyl transferase (incorrect); delta2-isopentenyl pyrophosphate:transfer ribonucleic acid delta2-isopentenyltransferase (incorrect); dimethylallyl-diphosphate: tRNA dimethylallyltransferase; isopentenyl-diphosphate:tRNA isopentenyltransferase; tRNA isopentenyltransferase; tRNA prenyltransferase, MiaA, transfer ribonucleate isopentenyltransferase (incorrect)): DMAPP + tRNA-Holder = PPi + tRNA-Containing-6Isopentenyladenosine
- ModelSEED rxn28736 (tRNA dimethylallyltransferase; IPP transferase; RXN0-6274.m; delta2-isopentenyl pyrophosphate:tRNA-delta2-isopentenyl transferase (incorrect); delta2-isopentenyl pyrophosphate:transfer ribonucleic acid delta2-isopentenyltransferase (incorrect); dimethylallyl-diphosphate: tRNA dimethylallyltransferase; isopentenyl-diphosphate:tRNA isopentenyltransferase; tRNA isopentenyltransferase; tRNA prenyltransferase, MiaA, transfer ribonucleate isopentenyltransferase (incorrect)): DMAPP + tRNA-Holder = PPi + tRNA-Containing-6Isopentenyladenosine
